Organisms with evidence: Arthrobacter sp., Homo sapiens, Rattus norvegicus, Corynebacterium sp., Arthrobacter sp. TE1826
Source: MetaCyc

Reactions in order:
1. H+ + H2O + creatinine => ammonium + N-methylhydantoin (EC 3.5.4.21)
   enzyme: creatinine deaminase, encoded by codA
2. 2 H2O + N-methylhydantoin + ATP => 2 H+ + N-carbamoylsarcosine + phosphate + ADP (EC 3.5.2.14)
   enzyme: N-methylhydantoin amidohydrolase, gene not recorded (protein N-methylhydantoin amidohydrolase α subunit + N-methylhydantoin amidohydrolase β subunit); activated by Mg2+ (allosteric), Mn2+ (allosteric), Cs+ (allosteric), ammonium (allosteric), Rb+ (allosteric), K+ (allosteric), Co2+ (allosteric)
3. 2 H+ + N-carbamoylsarcosine + H2O => ammonium + CO2 + sarcosine (EC 3.5.1.59)
   enzyme: N-carbamoylsarcosine amidohydrolase [Arthrobacter sp.], encoded by A17978 (P32400); inhibited by succinate semialdehyde (competitive), glyoxylate (competitive)
   enzyme: N-carbamoylsarcosine amidohydrolase, gene not recorded (protein N-carbamoylsarcosine amidohydrolase subunit); inhibited by Hg2+, Cu2+, Ag+
4. sarcosine + H2O + an oxidized electron-transfer flavoprotein + H+ => glycine + formaldehyde + a reduced electron-transfer flavoprotein (EC 1.5.8.3)
   enzyme: sarcosine dehydrogenase [Homo sapiens], encoded by SARDH (Q9UL12); located in mitochondrial lumen
   enzyme: sarcosine dehydrogenase, gene not recorded (protein sarcosine dehydrogenase subunit); cofactors: a flavin
   enzyme: sarcosine dehydrogenase [Rattus norvegicus], encoded by SarDH (Q64380); cofactors: FAD; inhibited by methoxyacetate (competitive); located in mitochondrial lumen
5. oxygen + H2O + sarcosine => glycine + formaldehyde + hydrogen peroxide (EC 1.5.3.1)
   enzyme: sarcosine oxidase [Corynebacterium sp.], encoded by soxA (Q46337) + soxB (P40875) + soxG (Q46338) + soxD (Q46336); cofactors: a tetrahydrofolate, FMN, FAD, NAD+
   enzyme: sarcosine oxidase [Arthrobacter sp. TE1826], encoded by soxA (P40873); cofactors: FAD; inhibited by Ag+, p-chloromercuribenzoate, Hg2+; located in cytosol
   enzyme: sarcosine oxidase, gene not recorded (protein sarcosine oxidase large subunit + sarcosine oxidase small subunit); cofactors: a flavin
   follows step 3

Genes (8): codA, A17978, SARDH, SarDH, soxA, soxB, soxG, soxD

This is the pathway creatinine degradation II

Identifier: PWY-4722
Pathway class: Creatinine Degradation
Expected taxonomic range: Bacteria
